MNXR96554: CDP-4-keto-6-deoxy-D-glucose-3-dehydrase

Reaction: CDP-4-keto-3 (MNXM148986) + NADP(+) (MNXM5) + H2O (WATER) = CDP-4-keto-6-deoxy-D-glucose (MNXM148987) + NADPH (MNXM738702)
Not balanced or not checked.
Compounds:
- CDP-4-keto-3 (MNXM148986; biggM:CDP_4keto_36dideox_glc)
- NADP(+) (MNXM5; chebi:58349), C21H25N7O17P3, charge -3, SMILES NC(=O)C1=CC=C[N+]([C@@H]2O[C@H](COP(=O)([O-])OP(=O)([O-])OC[C@H]3O[C@@H](N4C=NC5=C4N=CN=C5N)[C@H](OP(=O)([O-])[O-])[C@@H]3O)[C@@H](O)[C@H]2O)=C1
- H2O (WATER; mnx:WATER), H2O, charge 0, SMILES [H]O[H]
- CDP-4-keto-6-deoxy-D-glucose (MNXM148987; biggM:CDP_4keto_6deox_glc)
- NADPH (MNXM738702; chebi:57783), C21H26N7O17P3, charge -4, SMILES NC(=O)C1=CN([C@@H]2O[C@H](COP(=O)([O-])OP(=O)([O-])OC[C@H]3O[C@@H](N4C=NC5=C4N=CN=C5N)[C@H](OP(=O)([O-])[O-])[C@@H]3O)[C@@H](O)[C@H]2O)C=CC1

The same reaction in each source database:
- BiGG CDPGD (CDP-4-keto-6-deoxy-D-glucose-3-dehydrase): H2O H2O + Nicotinamide adenine dinucleotide phosphate + CDP-4-keto-3;6-dideoxy-D-glucose = H+ + Nicotinamide adenine dinucleotide phosphate - reduced + CDP-4-keto-6-deoxy-D-glucose
